CTK2 (SGD:S000003543)
GO-CAM causal activity model. Organism: Saccharomyces cerevisiae S288C.

Annotated activities:
- CTK2 acts in positive regulation of DNA-templated transcription, elongation [PMID 9110987]
- CTK2 acts in positive regulation of transcription by RNA polymerase I [PMID 15520468]
- CTK2 acts in positive regulation of translational fidelity [PMID 17545469]
Other statements:
- CTK2 (located in cytosol) [PMID 22932476]
- CTK2 (located in nucleolus) [PMID 15520468]
- CTK2 (located in nucleoplasm) [PMID 15520468]
- CTK2 (located in nucleus) [PMID 22932476]
- CTK2 (part of CTDK-1 complex) [PMID 7565723]